Pathway: L-arginine biosynthesis
Organism: Geobacter sp. (strain M21)

Class: Amino-acid biosynthesis

Sub-pathway: L-arginine from L-ornithine and carbamoyl phosphate
Step 2 of 3: Argininosuccinate synthase, gene argG (GM21_3745), UniProt C6E6Y6, EC 6.3.4.5
  L-citrulline + L-aspartate + ATP = 2-(N(omega)-L-arginino)succinate + AMP + diphosphate + H(+) [RHEA:10932]
  Location: Cytoplasm
  Evidence for the pathway: by sequence model
Step 3 of 3: Argininosuccinate lyase, gene argH (GM21_3748), UniProt C6E6Y9, EC 4.3.2.1
  2-(N(omega)-L-arginino)succinate = fumarate + L-arginine [RHEA:24020]
  Location: Cytoplasm
  Evidence for the pathway: by sequence model

Sub-pathway: N(2)-acetyl-L-ornithine from L-glutamate
Step 2 of 4: Acetylglutamate kinase, gene argB (GM21_3740), UniProt C6E6Y1, EC 2.7.2.8
  N-acetyl-L-glutamate + ATP = N-acetyl-L-glutamyl 5-phosphate + ADP [RHEA:14629]
  Location: Cytoplasm
  Function: Catalyzes the ATP-dependent phosphorylation of N-acetyl-L-glutamate.
  Evidence for the pathway: by sequence model
Step 3 of 4: N-acetyl-gamma-glutamyl-phosphate reductase, gene argC (GM21_3347), UniProt C6E4S6, EC 1.2.1.38
  N-acetyl-L-glutamate 5-semialdehyde + phosphate + NADP(+) = N-acetyl-L-glutamyl 5-phosphate + NADPH + H(+) [RHEA:21588]
  Location: Cytoplasm
  Evidence for the pathway: by sequence model
